Organism: Homo sapiens

Regulation collected from pathway and interaction resources:
1. MYC (Myc proto-oncogene protein) activates [this gene product] [SPIKE; PMID 17093053]
2. AR (Androgen receptor) regulates transcription of [this gene product] [HTRIdb; PMID 20610535]
3. FOXP3 (Forkhead box protein P3) regulates transcription of [this gene product] [HTRIdb; PMID 20554955]
4. Binding partners, no direction known: DIRAS1 [HINT, HuRI; PMID 33961781]; DIRAS2 [HINT, HuRI; PMID 33961781]; HRAS [HINT, HPRD, HuRI, InnateDB, IntAct, Lit-BM-17; PMID 11948427, 33961781, 32296183]; KIFAP3 [HPRD, Lit-BM-17, SPIKE; PMID 8900189, 16713569]; MBIP [HPRD, SPIKE; PMID 16189514]; NRAS [HINT, HPRD, HuRI; PMID 11948427]; PLEKHB1 [HINT, HuRI, IntAct; PMID 33961781, 25416956]; RAB6B [HINT, HuRI; PMID 33961781]; RAP2C [HINT, HuRI; PMID 33961781]; RRAS [HINT, HuRI; PMID 33961781]; RRAS2 [HINT, HuRI; PMID 33961781]; ZNF451 [HPRD, SPIKE; PMID 16189514]

Intercellular roles and location: intracellular

Target: RAP1GDS1
Identifier: P52306
Protein name: Rap1 GTPase-GDP dissociation stimulator 1